Pathway: D-glycero-D-manno-heptose 7-phosphate biosynthesis
Organism: Crocosphaera subtropica (strain ATCC 51142 / BH68) (Cyanothece sp. (strain ATCC 51142))

Class: Carbohydrate biosynthesis

Sub-pathway: D-glycero-alpha-D-manno-heptose 7-phosphate and D-glycero-beta-D-manno-heptose 7-phosphate from sedoheptulose 7-phosphate
Step 1 of 1: Phosphoheptose isomerase, gene gmhA (cce_0043), UniProt B1WYG5, EC 5.3.1.28
  2 D-sedoheptulose 7-phosphate = D-glycero-alpha-D-manno-heptose 7-phosphate + D-glycero-beta-D-manno-heptose 7-phosphate [RHEA:27489]
  Cofactors: Zn(2+)
  Location: Cytoplasm
  Function: Catalyzes the isomerization of sedoheptulose 7-phosphate in D-glycero-D-manno-heptose 7-phosphate.
  Evidence for the pathway: by sequence model
